# monodehydroascorbate reductase (NADH)
KEGG ortholog K08232
EC: 1.6.5.4

Reactions catalysed
  NAD+ + 2 Ascorbate <=> NADH + 2 Monodehydroascorbate + H+ (R00095)

Pathways
  Ascorbate and aldarate metabolism (map00053)
  Metabolic pathways (map01100)

Functional classification
  Enzymes > 1. Oxidoreductases > 1.6  Acting on NADH or NADPH > 1.6.5  With a quinone or similar compound as acceptor > 1.6.5.4  monodehydroascorbate reductase (NADH)

Genes in model organisms
  Arabidopsis thaliana (thale cress): MDAR6, MDHAR, MDAR4, MDAR1, ATMDAR2
  Oryza sativa japonica (Japanese rice): 49D11.20b, 49D11.20a, MDAR5, 4346299, 4347885

Cross-references
  GO: 0016656

References
  Lisenbee CS et al. Arabidopsis peroxisomes possess functionally redundant membrane and matrix isoforms of monodehydroascorbate reductase. Plant J 43:900-14 (2005) doi:10.1111/j.1365-313X.2005.02503.x
